GRB7 events in ERBB2 signaling

Organism: Homo sapiens
Source: Reactome R-HSA-1306955

Heterodimers of ERBB2 and ERBB3 are able to bind GRB7 (Fiddes et al. 1998) through phosphorylated tyrosine residues in the C-tail of ERBB3 (Y1199 and Y1262) (Fiddes et al. 1998), but the exact downstream signaling of this complex has not been elucidated. GRB7 can recruit SHC1 to the active ERBB2 complex, and contributes to ERBB2 signaling-induced RAS activation, which promotes cellular proliferation, but the exact mechanism has not been elucidated (Pradip et al. 2013). In addition, GRB7 can be phosphorylated by the integrin-activated PTK2 (FAK), leading to VAV2-dependent activation of RAC1 and promotion of cell migration. The exact mechanistic details of GRB7-induced RAC1 activation are not known (Pradip et al. 2013).
References, PMID: 23593540, 9516479

Parent pathway: Signaling by ERBB2

Steps:

Step 1: GRB7 binds phosphorylated heterodimer of ERBB2 and ERBB3
Inputs: Phosphorylated ERBB2:ERBB3 heterodimers [plasma membrane] + GRB7 [cytosol]
Outputs: NRG1/2:p-10Y-ERBB3:p-ERBB2:GRB7 [plasma membrane]
Phosphorylated tyrosine residues Y1199 and Y1262 of ERBB3 in complex with ERBB2 are docking sites for GRB7 binding.
Where:
  Phosphorylated ERBB2:ERBB3 heterodimers = any of NRG1/2:p-10Y-ERBB3:p-Y-ERBB2, NRG1/2:p-10Y-ERBB3:p-Y,877-ERBB2
  NRG1/2:p-10Y-ERBB3:p-Y-ERBB2 = complex of p-Y-ERBB2, NRG1/2:p-10Y-ERBB3
  p-Y-ERBB2: with O4'-phospho-L-tyrosine
  NRG1/2:p-10Y-ERBB3 = complex of NRG1/2, p-ERBB3
  NRG1/2 = any of NRG2, NRG1
  NRG1 = any of NRG1, NRG1-10
  p-ERBB3: with O4'-phospho-L-tyrosine at 1328, O4'-phospho-L-tyrosine at 1054, O4'-phospho-L-tyrosine at 1197, O4'-phospho-L-tyrosine at 1199, O4'-phospho-L-tyrosine at 1222, O4'-phospho-L-tyrosine at 1224, O4'-phospho-L-tyrosine at 1260, O4'-phospho-L-tyrosine at 1262, O4'-phospho-L-tyrosine at 1276, O4'-phospho-L-tyrosine at 1289
  NRG1/2:p-10Y-ERBB3:p-Y,877-ERBB2 = complex of NRG1/2:p-10Y-ERBB3, p-Y,Y877-ERBB2
  p-Y,Y877-ERBB2: with O4'-phospho-L-tyrosine, O4'-phospho-L-tyrosine at 877
  NRG1/2:p-10Y-ERBB3:p-ERBB2:GRB7 = complex of Phosphorylated ERBB2:ERBB3 heterodimers, GRB7
References, PMID: 9516479
Follows, from another pathway: Trans-autophosphorylation of p-Y877-ERBB2 heterodimers (in Signaling by ERBB2); Trans-autophosphorylation of ERBB2 heterodimers (in Signaling by ERBB2)

Participating genes (5): ERBB2, ERBB3, GRB7, NRG1, NRG2